Benzoate: biotransformation pathway (enviPath, community package)

Benzoate is a colorless or light yellow transparent liquid with very faint floral odor. It is an excellent solvent of synthetic musks and vanillin, and a fixative in bouguet perfumes. Benzoate is a common intermediate in the anaerobic metabolism of aromatic compounds, documented elsewhere in the UMBBD. Two branches for aerobic benzoate metabolism are dioxygenation to form catechol, found in some bacteria ([http://www.ncbi.nlm.nih.gov/pubmed/1938949|Harayama et al., 1991]), and monooxygenation to form protocatechuate, used mostly by fungi ([http://www.ncbi.nlm.nih.gov/pubmed/4026866|Sahasrabudhe et al., 1985]). Azoarcus evansii and some other bacteria use a third branch, starting with ligation with CoA to form benzoyl-CoA, and its monooxygenation to form the 2,3-epoxy compound. This is followed by hydrolysis of the epoxide, possibly with transient oxepin formation, to form 2,4-dehydroadipyl-CoA semialdehyde, and oxidation of this to 3,4-dehydroadipyl-CoA. This last compound is metabolized to succinyl-CoA and acetyl-CoA in several uncharacterized steps. This branch occurs in 4.5% of 649 bacteria whose genomes have been sequenced, compared to the 7% that contain the dioxygenase branch ([http://www.ncbi.nlm.nih.gov/pubmed/20452977|Rather et al., 2010]). 2-Chlorobenzoate and saccharin biodegradation is also included on this pathway map. 2-Chlorobenzene is used as a preservative for glues and paints and an intermediate in the manufacture of fungicides, dyes, pharmaceuticals and other organic chemicals. Saccharin, o-Benzosulfimide, is used as a flavoring agent and non-nutritive sweetener.

Transformation steps:
1. Saccharin (C1=CC2=C(C=C1)S(=O)(=O)NC2=O) => Catechol (C1=CC(=C(C=C1)O)O)
2. Benzoate (C1=CC=C(C=C1)C(=O)[O-]) => cis-1,6-Dihydroxy-2,4-cyclohexadiene-1-carboxylic acid (C1=C[C@@H]([C@](C=C1)(C(=O)[O-])O)O)
3. Benzoate (C1=CC=C(C=C1)C(=O)[O-]) => 4-Hydroxybenzoate (C1=C(C=CC(=C1)O)C(=O)[O-])
4. Benzoate (C1=CC=C(C=C1)C(=O)[O-]) => Benzoyl-CoA (CC(C)(COP(=O)(O)OP(=O)(O)OCC1C(C(C(N2C=NC3=C2N=CN=C3N)O1)O)OP(=O)(O)O)C(C(=O)NCCC(=O)NCCSC(=O)C4=CC=CC=C4)O)
5. 2-Chlorobenzoate (C1=CC(=C(C=C1)Cl)C(=O)[O-]) => Catechol (C1=CC(=C(C=C1)O)O)
6. cis-1,6-Dihydroxy-2,4-cyclohexadiene-1-carboxylic acid (C1=C[C@@H]([C@](C=C1)(C(=O)[O-])O)O) => Catechol (C1=CC(=C(C=C1)O)O)
7. Benzoyl-CoA (CC(C)(COP(=O)(O)OP(=O)(O)OCC1C(C(C(N2C=NC3=C2N=CN=C3N)O1)O)OP(=O)(O)O)C(C(=O)NCCC(=O)NCCSC(=O)C4=CC=CC=C4)O) => 2,3-Epoxybenzoyl-CoA (CC(C)(COP(=O)([O-])OP(=O)([O-])OCC1C(C(C(N2C=NC3=C2N=CN=C3N)O1)O)OP(=O)([O-])[O-])C(C(=O)NCCC(=O)NCCSC(=O)C4=CC=CC5C4O5)O)
8. 2,3-Epoxybenzoyl-CoA (CC(C)(COP(=O)([O-])OP(=O)([O-])OCC1C(C(C(N2C=NC3=C2N=CN=C3N)O1)O)OP(=O)([O-])[O-])C(C(=O)NCCC(=O)NCCSC(=O)C4=CC=CC5C4O5)O) => 3,4-Dehydroadipyl-CoA semialdehyde (CC(C)(COP(=O)([O-])OP(=O)([O-])OCC1C(C(C(N2C=NC3=C2N=CN=C3N)O1)O)OP(=O)([O-])[O-])C(C(=O)NCCC(=O)NCCSC(=O)C/C=C\CC=O)O)
9. 3,4-Dehydroadipyl-CoA semialdehyde (CC(C)(COP(=O)([O-])OP(=O)([O-])OCC1C(C(C(N2C=NC3=C2N=CN=C3N)O1)O)OP(=O)([O-])[O-])C(C(=O)NCCC(=O)NCCSC(=O)C/C=C\CC=O)O) => 3,4-Dehydroadipyl-CoA (CC(C)(COP(=O)([O-])OP(=O)([O-])OCC1C(C(C(N2C=NC3=C2N=CN=C3N)O1)O)OP(=O)([O-])[O-])C(C(=O)NCCC(=O)NCCSC(=O)C/C=C\CC(=O)[O-])O)
10. 3,4-Dehydroadipyl-CoA (CC(C)(COP(=O)([O-])OP(=O)([O-])OCC1C(C(C(N2C=NC3=C2N=CN=C3N)O1)O)OP(=O)([O-])[O-])C(C(=O)NCCC(=O)NCCSC(=O)C/C=C\CC(=O)[O-])O) => Succinyl-CoA (CC(C)(COP(=O)(O)OP(=O)(O)OCC1C(C(C(N2C=NC3=C2N=CN=C3N)O1)O)OP(=O)(O)O)C(C(=O)NCCC(=O)NCCSC(=O)CCC(=O)[O-])O)